Regulon: Cg1211 regulon
Species: Corynebacterium amycolatum SK46
Database: RegPrecise 3
Biological process: Metabolite transport
Regulator family: MarR
Regulator locus tag: CORAM0001_1421
Regulog: Cg1211 - Corynebacteriaceae
Regulator type: Transcription factor
Size: 2 genes in 2 operons
Method: comparative genomics reconstruction; positions are relative to the first gene's start codon

Regulated operons:
- cg1211. Sites: ATTTGTATCGTGCAAAA at -186 (score 5.5); GTTTGTATGATGCAAAT at -139 (score 5.5). Genes: cg1211 (CORAM0001_1421): Predicted drug resistance regulator, MarR family.
- cg1212. Sites: ATTTGCATCATACAAAC at -137 (score 5.5); TTTTGCACGATACAAAT at -90 (score 5.5). Genes: cg1212 (CORAM0001_1422): Predicted transporter, MFS family.
